Protein complexes predicted from mass spectrometry experiments, hu.MAP 3.0, confidence level 1 of 6 (1 is the highest)
Organism: Homo sapiens

Complex 01960.1: TYW2, ZNF556
Complex 01961.1: KCNC1, KCNC4, RHBDD3
Complex 01962.1: FPGT, ZNF691, NARF
Complex 01963.1: SNN, ODR4, KCNMB4, TMX1
Complex 01964.1: RAB28, FBXO42
Complex 01965.1: OAT, GZMH, GADD45A, P43356
Complex 01966.1: RPS6KA5, RPS6KA4
Complex 01967.1: HDHD3, MTHFD2L
Complex 01968.1: SPPL2A, KIR2DL4
Complex 01969.1: CISD2, ST7
Complex 01970.1: MARCHF1, ZNRF3
Complex 01971.1: ECM1, CABS1
Complex 01972.1: CDH5, KCNJ11, GPAM, SCML1
Complex 01973.1: GOLM2, KDM3A
Complex 01974.1: MEX3A, AGTRAP, ENPP6, MEX3B, SACS
Complex 01975.1: PTP4A2, CNNM1
Complex 01976.1: AGPS, PEX39
Complex 01977.1: USP9Y, ZNF253, FAXC, NIPBL, PGBD2
Complex 01978.1: OCA2, CHRND, FICD
Complex 01979.1: PPFIA2, BRK1
Complex 01980.1: CEP290, CCP110, IQCB1, PHLDB3
Complex 01981.1: CSNK1D, ZNF618, DBNDD1
Complex 01982.1: MGP, LPO, TIMM10, PRR27, TIMM10B, TIMM9
Complex 01983.1: FHL2, B3GAT2, RASL12
Complex 01984.1: HARS2, MRPL21
Complex 01985.1: NXN, CGB2
Complex 01986.1: SAXO4, UBR1, SCML4
Complex 01987.1: LRRIQ3, SPTBN4
Complex 01988.1: ERP29, DPEP3
Complex 01989.1: ARL13B, FASTKD1
Complex 01990.1: BET1L, STX18
Complex 01991.1: NEK7, NEK6
Complex 01992.1: RACK1, WIPI1
Complex 01993.1: PSEN2, IRF3
Complex 01994.1: VTN, SLC6A1, GPRIN1, ISOC1
Complex 01995.1: TFPT, YY1, FYRD1, INO80D, NFRKB, INO80C, INO80E, MCRS1, INO80B, ACTR8, ACTR5, INO80
Complex 01996.1: BRINP1, IQSEC1
Complex 01997.1: ZNF185, IL12RB1
Complex 01998.1: TXNL1, USP14
Complex 01999.1: RGPD1, RGPD2, RANBP1, B2M, SUMO2, NUTF2, RAN, DLGAP5, NUSAP1
